Relations of Homo sapiens H4C12 in Comparative Toxicogenomics Database, through Pathway Commons
Pathway Commons computed the links between genes from records about chemicals. Many just mean that two genes share a chemical or a treatment in the cited papers.

H4C12 has its expression controlled by INS [PMID 28628672].
H4C12 has its state changed by AHCY [PMID 17698632, 18487201]; ALDH1A1 [PMID 17079450, 27793605]; ALDH1A2 [PMID 10862743, 12547725, 16166285, 16368932, 16818722, 16982809 and 4 more]; ALDH1A3 [PMID 16207763, 16836633, 17079450, 17473173, 17526768, 18831967 and 1 more]; AQP7 [PMID 11972053, 32406909]; AQP9 [PMID 11972053, 19341753, 32406909]; AS3MT [PMID 28537708, 32406909]; CES1 [PMID 15657354, 18499340]; CTSL [PMID 23968587, 32406909]; CYP26A1 [PMID 17079450, 18059332]; CYP26B1 [PMID 17079450, 29379198]; DDC [PMID 11445284, 17698632]; FLOT1 [PMID 22669515, 25895662]; FLOT2 [PMID 22669515, 25895662]; GH1 [PMID 17311540, 17324600, 17698632]; GSTO1 [PMID 16930657, 32406909]; HCAR2 [PMID 16386710, 17079450]; HCAR3 [PMID 16386710, 17079450]; HMOX1 [PMID 17079450, 21660147]; IL1B [PMID 15382119]; MTHFR [PMID 7647779, 17698632, 19646848]; OGA; PNP [PMID 12928150, 19248796, 32406909]; PPARG [PMID 17079450]; PTGDS [PMID 16386710, 17079450].
H4C12 has its state changed by PTGS1 [PMID 16386710, 17079450]; RDH10 [PMID 16982809, 17079450]; SDR16C5 [PMID 17079450, 27793605]; SELENBP1 [PMID 15964820, 29255262]; SLC28A1 [PMID 17698632, 19139132]; SLCO1B1 [PMID 16479312, 32406909]; TNF.
H4C12 is affected by 1-chloro-2,4-dinitrobenzene [PMID 29267982]; 17beta-estradiol [PMID 16489025]; 2,3,7,8-tetrachlorodibenzodioxine [PMID 16489025, 19056653]; 3-isobutyl-1-methyl-7H-xanthine [PMID 28628672]; 4,4'-sulfonyldiphenol [PMID 33476716]; 5-aza-2'-deoxycytidine [PMID 15657354]; 5-azacytidine [PMID 17698632]; 9-cis-retinoic acid [PMID 15964820]; Arsenic [PMID 25304211]; Arsenic Trioxide [PMID 22521957]; N(alpha)-methyl-L-tryptophan [PMID 31054353]; N-benzyloxycarbonyl-L-leucyl-L-leucyl-L-leucinal [PMID 15857753]; N-nitrosodiethylamine [PMID 21527772]; Salmeterol xinafoate [PMID 15531761]; Vitamin E [PMID 19244175]; Zinc deficiency [PMID 18356318]; acetylsalicylic acid [PMID 16893520]; acrylamide [PMID 32763439]; aflatoxin B1 [PMID 27153756]; all-trans-retinoic acid [PMID 7501971, 16613989, 16845368, 17079450, 17185360, 17428788 and 5 more]; aristolochic acid A [PMID 33212167]; arsenite(3-) [PMID 23974009, 32406909]; bis(2-ethylhexyl) phthalate [PMID 28412506]; bisphenol A [PMID 27685785]; bisphenol F [PMID 28628672].
H4C12 is affected by budesonide [PMID 18951874]; butyric acid [PMID 15103026]; chloromethylisothiazolinone [PMID 29267982]; cinnamaldehyde [PMID 29267982]; cyclosporin A [PMID 22147139]; dexamethasone [PMID 12070353, 15382119, 28628672]; dimethyl sulfoxide [PMID 15964820]; entinostat [PMID 15059916]; enzyme inhibitor [PMID 23301498]; fluticasone [PMID 15531761]; homocysteine [PMID 17698632]; hydrogen peroxide [PMID 18951874]; hydroquinone [PMID 23416264]; indometacin [PMID 28628672]; lipopolysaccharide [PMID 15382119]; lucanthone [PMID 21148553]; methoxyacetic acid [PMID 15103026, 18199887]; methylarsonous acid [PMID 19732783]; methylisothiazolinone [PMID 31629900]; mocetinostat [PMID 19215824]; nickel dichloride [PMID 16522665]; panobinostat [PMID 19215824]; paracetamol [PMID 29067470]; progesterone [PMID 15857753]; quizartinib [PMID 34665271].
H4C12 is affected by ribonucleotide; silicon dioxide [PMID 25895662, 34973136]; sodium arsenite [PMID 19732783]; theophylline [PMID 18951874]; trichostatin A [PMID 12070353, 16009488, 16740727, 17330857, 17698632, 19503093]; valproic acid [PMID 15103026, 19924110].
H4C12 is in a complex with CCNA1; CSF2; G3BP1; MGMT; PLAUR; PTEN; PTGS2; RARB; RBP1; SLC1A2; TGM2.